9 reactions in ModelSEED biochemistry, ordered through shared intermediates.

1. rxn00202 | acetyl-CoA:2-oxoglutarate C-acetyltransferase (thioester-hydrolysing, carboxymethyl forming) | CoA + H+ + Homocitrate <=> H2O + Acetyl-CoA + 2-Oxoglutarate | EC 2.3.3.14, 4.1.3.21; dG'0 8.3 +/- 0.7 kcal/mol (eQuilibrator)
2. rxn01423 | L-2-aminoadipate:2-oxoglutarate aminotransferase | 2-Oxoglutarate + L-2-Aminoadipate <=> L-Glutamate + 2-Oxoadipate | EC 2.6.1.39; dG'0 -0.2 +/- 0.0 kcal/mol (openTECR)
3. rxn01419 | (1R,2S)-1-hydroxybutane-1,2,4-tricarboxylate:NAD+ oxidoreductase (decarboxylating) | NAD + Homoisocitrate <=> NADH + CO2 + 2-Oxoadipate | EC 1.1.1.286, 1.1.1.87
4. rxn00510 | N6-(L-1,3-Dicarboxypropyl)-L-lysine:NAD+ oxidoreductase (L-lysine-forming) | H2O + NAD + Saccharopine <=> NADH + 2-Oxoglutarate + L-Lysine + H+ | EC 1.5.1.7; dG'0 8.7 +/- 0.0 kcal/mol (openTECR)
5. rxn01663 | N6-(L-1,3-Dicarboxypropyl)-L-lysine:NADP+ oxidoreductase | H2O + NADP + Saccharopine <=> NADPH + L-Glutamate + H+ + Allysine | EC 1.5.1.10
6. rxn44281 | unnamed reaction | NADP + Allysine + ACP <=> NADPH + H+ + 2-Aminoadipyl-LYS2
7. rxn02466 | 2-Hydroxybutane-1,2,4-tricarboxylate hydro-lyase | Homocitrate <=> H2O + cis-Homoaconitate | EC 4.2.1.114; dG'0 1.6 +/- 0.5 kcal/mol (eQuilibrator)
8. rxn03034 | Homoisocitrate hydro-lyase | Homoisocitrate <=> H2O + cis-Homoaconitate | EC 4.2.1.114, 4.2.1.36; dG'0 -0.4 +/- 0.8 kcal/mol (eQuilibrator)
9. rxn42523 | unnamed reaction | ATP + L-2-Aminoadipate + ACP <=> PPi + AMP + 2-Aminoadipyl-LYS2

These steps belong to the MetaCyc pathway L-lysine biosynthesis IV.
Classes: L-lysine Biosynthesis; Proteinogenic Amino Acid Biosynthesis; Amino Acid Biosynthesis